Organism: Chloroflexus aurantiacus (strain ATCC 29364 / DSM 637 / Y-400-fl)

Sub-pathway: D-ribose 5-phosphate from D-ribulose 5-phosphate (non-oxidative stage)
Step 1 of 1: Ribose-5-phosphate isomerase A, gene rpiA (Chy400_3453), UniProt B9LCG3, EC 5.3.1.6
  aldehydo-D-ribose 5-phosphate = D-ribulose 5-phosphate [RHEA:14657]
  Function: Catalyzes the reversible conversion of ribose-5-phosphate to ribulose 5-phosphate.
  Evidence for the pathway: by sequence model

Pathway: pentose phosphate pathway (carbohydrate degradation) in Chloroflexus aurantiacus (strain ATCC 29364 / DSM 637 / Y-400-fl).
